NDUFV3
Type: protein
Organism: Homo sapiens
Identifier: P56181
Protein name: NADH dehydrogenase [ubiquinone] flavoprotein 3, mitochondrial

Curated causal relations that act on it:
CDK1 (Cyclin-dependent kinase 1) up-regulates the activity of NDUFV3 by phosphorylation at Ser105 (QPSSGREsPRH).
  Evidence (PMID 24746669): Here, we show that a fraction of cyclin B1/Cdk1 proteins localizes to the matrix of mitochondria and phosphorylates a cluster of mitochondrial proteins, including the complex I (CI) subunits in the respiratory chain. Cyclin B1/Cdk1-mediated CI phosphorylation enhances CI activity, whereas deficiency of such phosphorylation in each of the relevant CI subunits results in impairment of CI function. These results were confirmed by generating phosphorylation defective forms of the five CI subunits through substitutions of S/T residues with Alanine (A) on either Cdk1 optimal or minimal consensus motifs (T383 on NDUFV1, S105 on NDUFV3, S364 on NDUFS2, S55/S29/T5 on NDUFB6, and T142/T120 on NDUFA12). The mutation of Cdk1 consensus motifs severely diminished their phosphorylation

CyclinB/CDK1 (complex: CDK1, CCNB1) up-regulates the activity of NDUFV3 by phosphorylation at Ser105 (QPSSGREsPRH).
  Evidence (PMID 24746669): Here, we show that a fraction of cyclin B1/Cdk1 proteins localizes to the matrix of mitochondria and phosphorylates a cluster of mitochondrial proteins, including the complex I (CI) subunits in the respiratory chain. Cyclin B1/Cdk1-mediated CI phosphorylation enhances CI activity, whereas deficiency of such phosphorylation in each of the relevant CI subunits results in impairment of CI function. These results were confirmed by generating phosphorylation defective forms of the five CI subunits through substitutions of S/T residues with Alanine (A) on either Cdk1 optimal or minimal consensus motifs (T383 on NDUFV1, S105 on NDUFV3, S364 on NDUFS2, S55/S29/T5 on NDUFB6, and T142/T120 on NDUFA12). The mutation of Cdk1 consensus motifs severely diminished their phosphorylation